Causal activity model. Organism: Danio rerio.

1. activity of otofa [PMID 40250544]
   is causally upstream of or within neuromast development [PMID 40250544]
2. activity of otofb [PMID 40250544]
   is causally upstream of or within neuromast development [PMID 40250544]

Gene products: otofa, otofb

Model: Neuromast development enabled by otofa and otofb Drer